MNXR113073: all-trans-zeta-carotene:acceptor oxidoreductase

Reaction: 2 Reduced acceptor (MNXM1102419) + all-trans-lycopene (MNXM1364638) = all-trans-zeta-carotene (MNXM726184) + 2 Acceptor (MNXM8975)
Not balanced or not checked.
Compounds:
- Reduced acceptor (MNXM1102419; keggC:C00030)
- all-trans-lycopene (MNXM1364638; chebi:15948), C40H56, charge 0, SMILES CC(C)=CCC/C(C)=C/C=C/C(C)=C/C=C/C(C)=C/C=C/C=C(C)/C=C/C=C(C)/C=C/C=C(\C)CCC=C(C)C
- all-trans-zeta-carotene (MNXM726184; chebi:28068), C40H60, charge 0, SMILES CC(C)=CCC/C(C)=C/CC/C(C)=C/C=C/C(C)=C/C=C/C=C(C)/C=C/C=C(\C)CC/C=C(\C)CCC=C(C)C
- Acceptor (MNXM8975; keggC:C00028)
EC numbers: 1.3.99.26 (all-trans-zeta-carotene desaturase)

The same reaction in each source database:
- KEGG R09659 (all-trans-zeta-carotene:acceptor oxidoreductase): all-trans-zeta-Carotene + 2 Acceptor <=> Lycopene + 2 Reduced acceptor
